Data on one enzyme class from the literature (BRENDA)
Reaction: cis-4,5-dihydroxycyclohexa-1(6),2-diene-1,2-dicarboxylate + NAD+ = 4,5-Dihydroxyphthalate + NADH + H+
Natural substrates and products in Burkholderia cepacia: cis-4,5-dihydroxycyclohexa-1(6),2-diene-1,2-dicarboxylate + NAD+ -> 4,5-dihydroxyphthalate + NADH + H+ (involved in the phthalate degradation pathway in bacteria) [Batie 1987]
Substrates and products in Burkholderia cepacia: cis-4,5-dihydroxycyclohexa-1(6),2-diene-1,2-dicarboxylate + NAD+ -> 4,5-dihydroxyphthalate + NADH + H+ [Batie 1987]
Cofactors in Burkholderia cepacia: NAD+ [Batie 1987]; NADH [Batie 1987]

Enzyme: EC 1.3.1.64: phthalate 4,5-cis-dihydrodiol dehydrogenase.
Class: Oxidoreductases > Acting on the CH-CH group of donors > With NAD+ or NADP+ as acceptor
Synonyms: cis-phthalate dihydrodiol dehydrogenase
KEGG pathways: Microbial metabolism in diverse environments; Polycyclic aromatic hydrocarbon degradation
Protein in Burkholderia cepacia: studied in [Batie 1987, Chang 1998]
Names used in Burkholderia cepacia: cis-phthalate dihydrodiol dehydrogenase [Chang 1998]
Protein in Burkholderia cepacia DBO1 / ATCC 29424: studied in [Chang 1998]

References:
[Batie 1987] Batie, C.J.; LaHaie, E.; Ballou, D.P. Purification and characterization of phthalate oxygenase and phthalate oxygenase reductase from Pseudomonas cepacia (1987), J. Biol. Chem., 262, 1510-1518.
[Chang 1998] Chang, H.K.; Zylstra, G.J. Novel organization of the genes for phthalate degradation from Burkholderia cepacia DBO1 (1998), J. Bacteriol., 180, 6529-6537.